Wybutosine-tRNA(Phe) biosynthesis in Saccharomyces cerevisiae (strain ATCC 204508 / S288c) (Baker's yeast)

Class: tRNA modification

Member: tRNA wybutosine-synthesizing protein 4, gene PPM2 (YOL141W), UniProt Q08282, EC 2.1.1.290, 2.3.1.231
  7-[(3S)-3-amino-3-carboxypropyl]wyosine(37) in tRNA(Phe) + S-adenosyl-L-methionine = 7-[(3S)-(3-amino-3-methoxycarbonyl)propyl]wyosine(37) in tRNA(Phe) + S-adenosyl-L-homocysteine [RHEA:36903] PMID:19287006
  7-[(3S)-(3-amino-3-methoxycarbonyl)propyl]wyosine(37) in tRNA(Phe) + S-adenosyl-L-methionine + CO2 = wybutosine(37) in tRNA(Phe) + S-adenosyl-L-homocysteine + 2 H(+) [RHEA:37119] PMID:19287006
  Location: Cytoplasm. Mitochondrion
  Function: S-adenosyl-L-methionine-dependent methyltransferase that acts as a component of the wybutosine biosynthesis pathway. Wybutosine is a hyper modified guanosine with a tricyclic base found at the 3'-position adjacent to the anticodon of eukaryotic phenylalanine tRNA. Catalyzes the final 2 independent reactions, methylation of the alpha-carboxy group of wybutosine-72 to form wybutosine-58, and methoxycarbonylation of alpha-amino group of wybutosine-58 through the fixation of CO(2) to complete wybutosine.
Member: tRNA wybutosine-synthesizing protein 2, gene TRM12 (YML005W), UniProt Q04235, EC 2.5.1.114
  4-demethylwyosine(37) in tRNA(Phe) + S-adenosyl-L-methionine = 4-demethyl-7-[(3S)-3-amino-3-carboxypropyl]wyosine(37) in tRNA(Phe) + S-methyl-5'-thioadenosine + H(+) [RHEA:36355] PMID:16642040
  Location: Cytoplasm
  Evidence for the pathway: experimental (PMID:16005430, PMID:16642040, PMID:17150819)
Member: S-adenosyl-L-methionine-dependent tRNA 4-demethylwyosine synthase, gene TYW1 (YPL207W), UniProt Q08960, EC 4.1.3.44
  N(1)-methylguanosine(37) in tRNA(Phe) + pyruvate + S-adenosyl-L-methionine => 4-demethylwyosine(37) in tRNA(Phe) + 5'-deoxyadenosine + L-methionine + CO2 + H2O [RHEA:36347] PMID:16162496, PMID:16642040
  Cofactors: [4Fe-4S] cluster
  Location: Endoplasmic reticulum
  Function: Component of the wybutosine biosynthesis pathway. Wybutosine is a hyper modified guanosine with a tricyclic base found at the 3'-position adjacent to the anticodon of eukaryotic phenylalanine tRNA. Catalyzes the condensation of N-methylguanine with 2 carbon atoms from pyruvate to form the tricyclic 4-demethylwyosine, an intermediate in wybutosine biosynthesis (By similarity).
Member: tRNA wybutosine-synthesizing protein 3, gene TYW3 (YGL050W), UniProt P53177, EC 2.1.1.282
  4-demethyl-7-[(3S)-3-amino-3-carboxypropyl]wyosine(37) in tRNA(Phe) + S-adenosyl-L-methionine => 7-[(3S)-3-amino-3-carboxypropyl]wyosine(37) in tRNA(Phe) + S-adenosyl-L-homocysteine + H(+) [RHEA:36635] PMID:16642040
  Function: S-adenosyl-L-methionine-dependent methyltransferase that acts as a component of the wybutosine biosynthesis pathway. Wybutosine is a hyper modified guanosine with a tricyclic base found at the 3'-position adjacent to the anticodon of eukaryotic phenylalanine tRNA. Probably methylates N-4 position of wybutosine-86 to produce wybutosine-72.
  Evidence for the pathway: experimental (PMID:16642040)
